Non-alcoholic fatty liver disease (NAFLD)
Signed signalling graph, receptors to effectors. Organism: Homo sapiens.
Genes (73): ADIPOQ, ADIPOR1, ADIPOR2, AKT1, AKT2, AKT3, ATF4, BAX, BCL2L11, BID, CASP3, CASP7, CASP8, CDC42, CEBPA, CYCS, DDIT3, EIF2AK3, EIF2S1, ERN1, FAS, FASLG, GSK3A, GSK3B, IKBKB, IL1A, IL1B, IL6, IL6R, INS, INSR, IRS1, IRS2, ITCH, JUN, LEP, LEPR, MAP3K11, MAP3K5, MAPK10, MAPK8, MAPK9, MLX, MLXIP, MLXIPL, NFKB1, NR1H3, PIK3CA, PIK3CB, PIK3CD, PIK3CG, PIK3R1, PIK3R2, PIK3R3, PIK3R5, PKLR, PPARA, PRKAA1, PRKAA2, PRKAB1, PRKAB2, PRKAG1, PRKAG2, PRKAG3, RAC1, RELA, RXRA, SOCS3, SREBF1, TNF, TNFRSF1A, TRAF2, XBP1

- fatty acid activates (+) CDC42; RAC1; TNF; FASLG; PPARA RXRA; EIF2AK3; ERN1
- ERN1 activates (+) XBP1; TRAF2
- TRAF2 activates (+) IKBKB; MAP3K5
- MAP3K5 activates (+) MAPK8
- IKBKB activates (+) NFKB1
- NFKB1 (any of NFKB1, RELA) activates (+) IL1A; IL6; TNF
- XBP1 activates (+) CEBPA
- CEBPA activates (+) Host-virus interaction
- EIF2AK3 activates (+) EIF2S1
- EIF2S1 activates (+) ATF4
- ATF4 activates (+) DDIT3
- DDIT3 activates (+) BCL2L11
- BCL2L11 activates (+) BAX
- BAX activates (+) Host-virus interaction
- FASLG activates (+) FAS
- FAS activates (+) CASP8
- TNF activates (+) MAPK8
- MAPK8 (any of MAPK8, MAPK9, MAPK10) activates (+) ITCH
- ITCH activates (+) CASP8
- CASP8 activates (+) BID
- BID activates (+) CYCS
- CYCS activates (+) CASP3; CASP7
- CASP7 activates (+) Apoptosis
- CASP3 activates (+) Apoptosis
- RAC1 activates (+) MAP3K11
- CDC42 activates (+) MAP3K11
- MAP3K11 activates (+) MAPK8
- MAPK8 activates (+) JUN MAPK8
- JUN MAPK8 (any of JUN, MAPK8, MAPK9, MAPK10) activates (+) IL1A; IL6; TNF
- IL6 activates (+) Acute phase
- IL1A (any of IL1A, IL1B) activates (+) Pyrogen
- ADIPOQ activates (+) PPARA RXRA; ADIPOR1
- ADIPOR1 (any of ADIPOR1, ADIPOR2) activates (+) PRKAG2
- PPARA RXRA activates (+) Biological rhythms / Host-virus interaction
- D-glucopyranose activates (+) MLXIP
- MLXIP (any of MLXIP, MLXIPL, MLX) activates (+) PKLR
- PKLR activates (+) Glycolysis
- INS activates (+) INSR
- INSR activates (+) NR1H3 NR1H3 RXRA
- NR1H3 NR1H3 RXRA activates (+) SREBF1
- SREBF1 activates (+) Lipid metabolism
- TNF activates (+) TNFRSF1A
- TNFRSF1A activates (+) NFKB1
- NFKB1 (any of NFKB1, RELA) activates (+) IL6
- IL6 activates (+) IL6R
- IL6R activates (+) SOCS3
- SOCS3 inhibits (-) IRS1
- INSR activates (+) IRS1
- IRS1 (any of IRS1, IRS2) activates (+) PIK3R5
- PIK3R5 (any of PIK3R5, PIK3CA, PIK3CB, PIK3CD, PIK3CG, PIK3R1, PIK3R2, PIK3R3) activates (+) AKT3
- AKT3 (any of AKT3, AKT1, AKT2) inhibits (-) GSK3A
- GSK3A (any of GSK3A, GSK3B) activates (+) Wnt signaling pathway / Biological rhythms
- LEP activates (+) LEPR
- LEPR activates (+) PRKAG2
- PRKAG2 (any of PRKAG2, PRKAG3, PRKAA1, PRKAA2, PRKAB1, PRKAB2, PRKAG1) activates (+) Fatty acid biosynthesis